2,2',4,4'-tetrahydroxybenzophenone
Sparidae, Comparative Toxicogenomics Database, MeSH C035476

2,2',4,4'-tetrahydroxybenzophenone binds to protein:
- ESR2 (PMID 19913605)
